Organism: Homo sapiens
Source: CORUM
Cell line: T-REx TM 293 Cells
Purification: fluorescent resonance energy transfer
Reference: PMID 22291025

Subunits (1):
- DRD2 (dopamine receptor D2): D(2) dopamine receptor

Complex: D2 dopamine receptor (long)
Functional homomers and heteromers of dopamine D2L and D3 receptors co-exist at the cell surface (PMID: 22291025). DRD2 is alternatively spliced, the variant in this complex is DRD2L (long).
Synonyms: DRD2(long) homomer
Functions: G protein-coupled receptor signaling pathway; G protein-coupled dopamine receptor signaling pathway
